Relations of Homo sapiens RPS15AP12 in Comparative Toxicogenomics Database, through Pathway Commons

RPS15AP12 is affected by methylparaben [PMID 31745603]; valproic acid [PMID 19101580].